A compound

Properties:
  Formula: C7H13O8P
  Exact mass: 256.0348
  Mol weight: 256.15

Reactions:
  Valienone 7-phosphate <=> this compound (R11235)
  5-epi-Valiolol 7-phosphate <=> this compound (R11244)
  this compound <=> 1,7-Diphospho-1-epi-valienol (R11245)
  this compound <=> 1-epi-Valienol 1-phosphate (R11249)

Pathways:
  Acarbose and validamycin biosynthesis (map00525)
  Metabolic pathways (map01100)
  Biosynthesis of secondary metabolites (map01110)

Modules:
  Acarbose biosynthesis, sedoheptulopyranose-7P => acarbose (M00814)

The compound described above: 1-epi-Valienol 7-phosphate
KEGG compound C21205

Cross-references:
  PubChem: 315431320
